Causal activity model. Organism: Danio rerio.

1. activity of glra4a [mutant phenotype: PMID 22234938]
   is causally upstream of or within regulation of neuron differentiation [mutant phenotype: PMID 22234938]

Gene products: glra4a

Model: ZDB-PUB-120112-3 enabled by glra4a Drer